Curated chemical-gene interactions, Comparative Toxicogenomics Database
Organism: Mus musculus

The compound results in increased expression of mRNA:
- Arg1, Ccr5, Il10, Zfas1 (PMID 35072892)

The compound results in decreased expression of mRNA:
- Mir153, Nos2, Tnf (PMID 35072892)

The compound deficiency results in increased degradation of protein modified form:
- Map1lc3b (PMID 27635674)

The compound results in increased expression of protein:
- Sp1 (PMID 35072892)

Interactions in context:
- Drugs, Chinese Herbal inhibits the reaction [the compound results in increased expression of ARG1 mRNA] (PMID 35072892)
- SP1 mRNA promotes the reaction [the compound results in increased expression of ARG1 mRNA] (PMID 35072892)
- ZFAS1 mRNA promotes the reaction [SP1 protein promotes the reaction [the compound results in increased expression of ARG1 mRNA]] (PMID 35072892)
- ATG5 protein inhibits the reaction [the compound deficiency results in increased lipidation of MAP1LC3B protein] (PMID 27635674)
- Drugs, Chinese Herbal inhibits the reaction [the compound results in increased expression of CCR5 mRNA] (PMID 35072892)
- Drugs, Chinese Herbal inhibits the reaction [the compound results in increased expression of IL10 mRNA] (PMID 35072892)
- SP1 mRNA promotes the reaction [the compound results in increased expression of IL10 mRNA] (PMID 35072892)
- ZFAS1 mRNA promotes the reaction [SP1 protein promotes the reaction [the compound results in increased expression of IL10 mRNA]] (PMID 35072892)
- [aloxistatin co-treated with pepstatin] inhibits the reaction [the compound deficiency results in increased degradation of MAP1LC3B protein modified form] (PMID 27635674)
- [aloxistatin co-treated with pepstatin] inhibits the reaction [the compound deficiency results in increased lipidation of MAP1LC3B protein] (PMID 27635674)
- the compound deficiency results in increased expression of and affects the localization of and results in increased lipidation of MAP1LC3B protein (PMID 27635674)
- Drugs, Chinese Herbal inhibits the reaction [the compound results in decreased expression of MIR153 mRNA] (PMID 35072892)
- Drugs, Chinese Herbal inhibits the reaction [the compound results in decreased expression of NOS2 mRNA] (PMID 35072892)
- SP1 mRNA promotes the reaction [the compound results in decreased expression of NOS2 mRNA] (PMID 35072892)
- ZFAS1 mRNA promotes the reaction [SP1 protein promotes the reaction [the compound results in decreased expression of NOS2 mRNA]] (PMID 35072892)
- Drugs, Chinese Herbal inhibits the reaction [the compound results in increased expression of SP1 mRNA] (PMID 35072892)
- SP1 mRNA inhibits the reaction [Drugs, Chinese Herbal inhibits the reaction [the compound results in increased expression of ZFAS1 mRNA]] (PMID 35072892)
- SP1 mRNA promotes the reaction [the compound results in decreased expression of TNF mRNA] (PMID 35072892)
- ZFAS1 mRNA promotes the reaction [SP1 protein promotes the reaction [the compound results in decreased expression of TNF mRNA]] (PMID 35072892)
- Drugs, Chinese Herbal inhibits the reaction [the compound results in decreased expression of TNF mRNA] (PMID 35072892)

Effects on cell and tissue processes:
- the compound results in increased macrophage differentiation, in Bone Marrow, Macrophages (PMID 35072892)
- [the compound results in increased macrophage differentiation] which results in increased positive regulation of cell migration, in Colon, Cell Line, Tumor (PMID 35072892)
- [the compound results in increased macrophage differentiation] which results in increased positive regulation of cell population proliferation, in Colon, Cell Line, Tumor (PMID 35072892)
- Drugs, Chinese Herbal inhibits the reaction [the compound results in increased macrophage differentiation], in Bone Marrow, Macrophages (PMID 35072892)
- SP1 mRNA promotes the reaction [the compound results in increased macrophage differentiation], in Bone Marrow, Macrophages (PMID 35072892)
- SP1 mRNA promotes the reaction [[the compound results in increased macrophage differentiation] which results in increased positive regulation of cell migration], in Bone Marrow, Macrophages (PMID 35072892)
- SP1 mRNA promotes the reaction [[the compound results in increased macrophage differentiation] which results in increased positive regulation of cell population proliferation], in Bone Marrow, Macrophages (PMID 35072892)
- ZFAS1 mRNA promotes the reaction [SP1 protein promotes the reaction [the compound results in increased macrophage differentiation]], in Bone Marrow, Macrophages (PMID 35072892)
- ZFAS1 mRNA promotes the reaction [SP1 protein promotes the reaction [[the compound results in increased macrophage differentiation] which results in increased positive regulation of cell migration]], in Colon, Cell Line, Tumor (PMID 35072892)
- ZFAS1 mRNA promotes the reaction [SP1 protein promotes the reaction [[the compound results in increased macrophage differentiation] which results in increased positive regulation of cell population proliferation]], in Colon, Cell Line, Tumor (PMID 35072892)
- the compound results in increased negative regulation of sensory perception of pain, in Foot (PMID 26824325)
- [[Dronabinol results in increased signal release] which results in increased secretion of the compound] which results in increased negative regulation of sensory perception of pain, in Foot (PMID 26824325)
- [aloxistatin co-treated with pepstatin] inhibits the reaction [the compound deficiency results in increased positive regulation of autophagy], in Embryo, Mammalian, Fibroblasts, Cell Line, Transformed (PMID 27635674)
- the compound deficiency results in increased positive regulation of autophagy, in Embryo, Mammalian, Fibroblasts, Cell Line, Transformed (PMID 27635674)
- [aristolochic acid I results in increased positive regulation of secretion by cell] which results in increased secretion of the compound, in Bone Marrow, Macrophages (PMID 34677723)
- [[aristolochic acid I results in increased positive regulation of secretion by cell] which results in increased secretion of the compound] which results in increased susceptibility to aristolochic acid I, in Kidney Tubules, Epithelial Cells (PMID 34677723)
- [[[aristolochic acid I results in increased positive regulation of secretion by cell] which results in increased secretion of the compound] which results in increased susceptibility to aristolochic acid I] which results in increased expression of CASP3 protein modified form, in Kidney Tubules, Epithelial Cells (PMID 34677723)
- [[[aristolochic acid I results in increased positive regulation of secretion by cell] which results in increased secretion of the compound] which results in increased susceptibility to aristolochic acid I] which results in increased expression of HAVCR1 protein, in Kidney Tubules, Epithelial Cells (PMID 34677723)
- [[[aristolochic acid I results in increased positive regulation of secretion by cell] which results in increased secretion of the compound] which results in increased susceptibility to aristolochic acid I] which results in increased expression of NOX4 protein, in Kidney Tubules, Epithelial Cells (PMID 34677723)
- [Dronabinol results in increased signal release] which results in increased secretion of the compound, in Bone Marrow, Mesenchymal Stem Cells (PMID 26824325)
- [[Dronabinol results in increased signal release] which results in increased secretion of the compound] inhibits the reaction [Lipopolysaccharides results in increased expression of and results in increased secretion of CXCL8 protein], in Microglia, Cells, Cultured (PMID 26824325)
- [[Dronabinol results in increased signal release] which results in increased secretion of the compound] inhibits the reaction [Lipopolysaccharides results in increased expression of and results in increased secretion of IL1B protein], in Microglia, Cells, Cultured (PMID 26824325)
- [[Dronabinol results in increased signal release] which results in increased secretion of the compound] inhibits the reaction [Lipopolysaccharides results in increased expression of and results in increased secretion of IL6 protein], in Microglia, Cells, Cultured (PMID 26824325)
- [[Dronabinol results in increased signal release] which results in increased secretion of the compound] inhibits the reaction [Lipopolysaccharides results in increased expression of and results in increased secretion of TNF protein], in Microglia, Cells, Cultured (PMID 26824325)
- [[Dronabinol results in increased signal release] which results in increased secretion of the compound] promotes the reaction [Lipopolysaccharides results in increased expression of and results in increased secretion of IL10 protein], in Microglia, Cells, Cultured (PMID 26824325)
- [[Dronabinol results in increased signal release] which results in increased secretion of the compound] which results in decreased expression of IL1B mRNA, in Sciatic Nerve (PMID 26824325)
- [[Dronabinol results in increased signal release] which results in increased secretion of the compound] which results in decreased expression of IL1B protein, in Sciatic Nerve (PMID 26824325)
- [[Dronabinol results in increased signal release] which results in increased secretion of the compound] which results in decreased expression of IL6 mRNA, in Sciatic Nerve (PMID 26824325)
- [[Dronabinol results in increased signal release] which results in increased secretion of the compound] which results in decreased expression of IL6 protein, in Sciatic Nerve (PMID 26824325)
- [[Dronabinol results in increased signal release] which results in increased secretion of the compound] which results in decreased expression of TNF mRNA, in Sciatic Nerve (PMID 26824325)
- [[Dronabinol results in increased signal release] which results in increased secretion of the compound] which results in decreased expression of TNF protein, in Sciatic Nerve (PMID 26824325)

Compound: Biological Factors (MeSH D001685)
